UBC12 (SGD:S000004297)
Organism: Saccharomyces cerevisiae S288C
Type: Gene Ontology causal activity model

Annotated activities:
- UBC12 has NEDD8 transferase activity [PMID 9545234]
- UBC12 acts in protein neddylation [PMID 9545234]
Other statements:
- UBC12 has no recorded location [GO_REF:0000015]